Candidate Homo sapiens genes, from OCR of the figure and alias matching: MYD88, TRADD, C2, TRAF2, TRAF5, IRAK1, IRAK4, TRAF6, TAB2, TAB3, TMPRSS2, RIPK1, MAVS

Caption: A schematic diagram shows that two residues change in SARS-CoV-2 N protein trigger NF-κB inhibition. The SARS-CoV-2 N protein competitively binds TAB2/3 and inhibits the formation of the TAK1–TAB2/3 complex, thereby exerting its inhibitory effect on the NF-κB pathway. In contrast, the SARS-CoV N protein interacts with TAB2/3 without interfering with the assembly of the TAK1–TAB2/3 complex
Paper: SARS-CoV-2 specific adaptations in N protein inhibit NF-κB activation and alter pathogenesis. Xiao Guo, et al. J Cell Biol. 2025 Jan 06;224(1). PMC11648720, F8
Pathway figure: Schematic diagram shows that two residues change in SARS-CoV-2 N protein trigger NFKB inhibition
